Organism: Candida albicans (Yeast)

Member: Mannosyl-oligosaccharide 1,2-alpha-mannosidase, gene MNS1, UniProt Q8J0Q0, EC 3.2.1.113
  N(4)-(alpha-D-Man-(1->2)-alpha-D-Man-(1->2)-alpha-D-Man-(1->3)-[alpha-D-Man-(1->2)-alpha-D-Man-(1->3)-[alpha-D-Man-(1->2)-alpha-D-Man-(1->6)]-alpha-D-Man-(1->6)]-beta-D-Man-(1->4)-beta-D-GlcNAc-(1->4)-beta-D-GlcNAc)-L-asparaginyl-[protein] (N-glucan mannose isomer 9A1,2,3B1,2,3) + 4 H2O = N(4)-(alpha-D-Man-(1->3)-[alpha-D-Man-(1->3)-[alpha-D-Man-(1->6)]-alpha-D-Man-(1->6)]-beta-D-Man-(1->4)-beta-D-GlcNAc-(1->4)-beta-D-GlcNAc)-L-asparaginyl-[protein] (N-glucan mannose isomer 5A1,2) + 4 beta-D-mannose [RHEA:56008]
  N(4)-(alpha-D-Man-(1->2)-alpha-D-Man-(1->2)-alpha-D-Man-(1->3)-[alpha-D-Man-(1->3)-[alpha-D-Man-(1->2)-alpha-D-Man-(1->6)]-alpha-D-Man-(1->6)]-beta-D-Man-(1->4)-beta-D-GlcNAc-(1->4)-beta-D-GlcNAc)-L-asparaginyl-[protein] (N-glucan mannose isomer 8A1,2,3B1,3) + 3 H2O = N(4)-(alpha-D-Man-(1->3)-[alpha-D-Man-(1->3)-[alpha-D-Man-(1->6)]-alpha-D-Man-(1->6)]-beta-D-Man-(1->4)-beta-D-GlcNAc-(1->4)-beta-D-GlcNAc)-L-asparaginyl-[protein] (N-glucan mannose isomer 5A1,2) + 3 beta-D-mannose [RHEA:56028]
  Cofactors: Ca(2+)
  Evidence for the pathway: by similarity
Member: Dolichyl-diphosphooligosaccharide--protein glycosyltransferase 4 kDa subunit, gene OST4, UniProt Q9P838
  Location: Endoplasmic reticulum membrane; Single-pass type III membrane protein
  Function: Subunit of the oligosaccharyl transferase (OST) complex that catalyzes the initial transfer of a defined glycan (Glc(3)Man(9)GlcNAc(2) in eukaryotes) from the lipid carrier dolichol-pyrophosphate to an asparagine residue within an Asn-Xaa-Ser/Thr consensus motif in nascent polypeptide chains, the first step in protein N-glycosylation. N-glycosylation occurs cotranslationally and the complex associates with the Sec61 complex at the channel-forming translocon complex that mediates protein translocation across the endoplasmic reticulum (ER). All subunits are required for a maximal enzyme activity.

Pathway: protein glycosylation (protein modification) in Candida albicans (Yeast).
